# cytidine ribohydrolase
KEGG reaction R02137

Equation
Cytidine + H2O <=> Cytosine + D-Ribose

Compounds
  H2O (C00001, H2O)
  D-Ribose (C00121, C5H10O5)
  Cytosine (C00380, C4H5N3O)
  Cytidine (C00475, C9H13N3O5)

Substrate-product pairs
  Cytosine / Cytidine (RC00063)
  D-Ribose / Cytidine (RC00318)

Pathways
  Pyrimidine metabolism (map00240)
  Metabolic pathways (map01100)
  Nucleotide metabolism (map01232)

Enzymes
  ribosylpyrimidine nucleosidase (EC 3.2.2.8)

Orthologs
  pyrimidine-specific ribonucleoside hydrolase (rihA, K01250): E. coli rihA
  ribosylpyrimidine nucleosidase (rihB, K10213): E. coli rihB
  non-specific riboncleoside hydrolase (rihC, K12700): E. coli rihC

Cross-references
  RHEA: 27961
